loreclezole
Homo sapiens, Comparative Toxicogenomics Database, MeSH C066440

Interactions in context:
- [delta-hexachlorocyclohexane co-treated with loreclezole] promotes the reaction [gamma-Aminobutyric Acid results in increased activity of [GABRA1 protein binds to GABRB3 protein binds to GABRG2 protein]] (PMID 9316872)
- loreclezole promotes the reaction [gamma-Aminobutyric Acid results in increased activity of [GABRA1 protein binds to GABRB3 protein binds to GABRG2 protein]] (PMID 9316872)
- GABRB2 protein affects the susceptibility to loreclezole (PMID 10797553)
- loreclezole promotes the reaction [gamma-Aminobutyric Acid promotes the reaction [GABRB2 protein results in increased transport of Chlorides]] (PMID 8161449)
- GABRB3 protein affects the susceptibility to loreclezole (PMID 10797553)
- loreclezole promotes the reaction [gamma-Aminobutyric Acid promotes the reaction [GABRB3 protein results in increased transport of Chlorides]] (PMID 8161449)
